Regulog: ManR1 - Alteromonadales
Species: Alteromonadales
Database: RegPrecise 3
Biological process: Mannosides utilization; Mannose utilization
Effector: Mannose
Regulator family: LacI
Regulator type: Transcription factor
Regulation mode: repressor
Genomes: Pseudoalteromonas tunicata D2 (2 genes); Alteromonadales bacterium TW-7 (1 genes); Colwellia psychrerythraea 34H (7 genes)
Most common sites: TTATTGGAGCGTTCCAAAAG, TGCTTGGAACGATCCAATTA, AATTTGGAACGTTCTAATTA, GCATTGGAACGTTCCAATTA, ATAACGGAACGTTCCACTTA, TTTTTGGAACGTTCCAATTA

Regulated gene orthologs, most conserved first:
- manI (D-mannose isomerase (EC 5.3.1.7)): 2 of 3 genomes (PTD2_02171, CPS_2647)
- mnnA1 (Alpha-1,2-mannosidase): 2 of 3 genomes (PTD2_02161, CPS_2651)
- manP1 (Predicted mannose transporter, GGP family): 2 of 3 genomes (ATW7_00410, CPS_2649)
- omp(Man) (Mannosides-regulated TonB-dependent outer membrane receptor): 1 of 3 genomes (CPS_2653)
- manR1 (Transcriptional regulator of mannoside utilization, LacI family): 1 of 3 genomes (CPS_2652)
- manK (Fructokinase in mannoside utilization gene cluster (EC 2.7.1.4)): 1 of 3 genomes (CPS_2648)
